# T-box(Ile) regulon

Organism: Thermus thermophilus HB27
Source: RegPrecise 3
Regulator type: RNA regulatory element
Size: 1 genes in 1 operons
Method: comparative genomics reconstruction; positions are relative to the first gene's start codon

Regulated operons:
Operon ileS
  Element: TAAAGGCGAGGATGG... at -272 (score 47.2)
  ileS (TTC0702): Isoleucyl-tRNA synthetase (EC 6.1.1.5)

Biological process: Amino acid metabolism
Effector: Ile-tRNA
Regulator family: RF00230
Regulog: T-box(Ile) - Deinococcus-Thermus
